Regulon: ABC3918 regulon
Organism: Bacillus clausii KSM-K16
Source: RegPrecise 3
Regulator type: Transcription factor
Size: 5 genes in 1 operons
Method: comparative genomics reconstruction; positions are relative to the first gene's start codon
Regulator family: GntR/Others
Regulator locus tag: ABC3918
Regulog: ABC3918 - Bacillales

Regulated operons:
- ABC3919-ABC3918-ABC3917-ABC3916-ABC3915. Site: AATACTGTGTATGTAGATATAAACAGATGA at -52 (score 7.3). Genes: ABC3919: hypothetical protein; ABC3918: Transcriptional regulator, GntR family; ABC3917: ABC transporter, ATP-binding protein; ABC3916: ABC transporter, ATP-binding protein; ABC3915: Putative ABC-type Na+ efflux pump, permease component.
